Tbrg4: innate immunity interactions
Curated in InnateDB. Organism: Mus musculus.

Complex of 291 interactors (physical association; G3bp1 rna, Mug1 rna, Sepsecs rna, Kif24 rna, Rtn3 rna, Tmem210 rna, Bpifb5 rna, Bcas1 rna, Mamld1 rna, 4933411K16Rik rna, Mfge8 rna, Tead3 rna, Cope rna, P4htm rna, Dnttip1 rna, Rab11fip2 rna, Dnajc10 rna, Src rna, Fbxo28 rna, Fstl4 rna, Mrpl15 rna, Zc3h10 rna, Mob3b rna, Mt4 rna, Bdkrb1 rna, Hmox1 rna, 6030452D12Rik rna, Ubr3 rna, Ikbke rna, Ctnna1 rna, Dcaf7 rna, Kndc1 rna, Camk1g rna, Dcaf5 rna, Hira rna, Ranbp2 rna, Kpnb1 rna, Mink1 rna, BC025446 rna, 1700019G17Rik rna, Ddx17 rna, Taar9 rna, Pgf rna, Mapk8ip2 rna, Rps2 rna, Slc25a4 rna, Chid1 rna, Slc25a1 rna, Pycrl rna, Tmprss3 rna, Gm6460 rna, Draxin rna, Tnxb rna, Fus rna, Rangap1 rna, Stk17b rna, Gtpbp6 rna, Fgfr4 rna, Miox rna, 2310061C15Rik rna, Tnrc6c rna, Nlrc5 rna, Epn1 rna, Dlst rna, Neu1 rna, Asb13 rna, Rere rna, Luc7l2 rna, Srsf1 rna, Ccnc rna, Ebf4 rna, Chd4 rna, Mknk2 rna, Hadh rna, Scarf2 rna, 2310036O22Rik rna, Acsf2 rna, Cxcr4 rna, Ddi2 rna, Mtch2 rna, Zfp692 rna, Ifngr2 rna, March6 rna, Rundc3a rna, Snhg3 rna, Kpna2 rna, Sox15 rna, BC005537 rna, Hdac10 rna, Pcsk7 rna, Npm3 rna, Pfkl rna, Gabarap rna, Serpina10 rna, Ddx51 rna, Sdk2 rna, Csnk1g2 rna, Pi4ka rna, Rnf115 rna, Sumo3 rna, Gnpat rna, Masp2 rna, Tbrg4 rna, Vamp2 rna, Sdf2l1 rna, Alg9 rna, Cth rna, Parvg rna, Tssk5 rna, Sh3rf1 rna, Zranb2 rna, Sec24c rna, Recql5 rna, Psmd6 rna, Parl rna, Rsl24d1 rna, Rnf5 rna, Mdn1 rna, Rab4b rna, Rexo1 rna, Thumpd3 rna, Atp13a2 rna, Pou2af1 rna, Timm23 rna, Chd3 rna, Tmbim6 rna, Ifrd2 rna, Srsf5 rna, Gnas rna, Smg5 rna, Hnrnpab rna, Mal rna, Pex19 rna, Srpr rna, Rnf4 rna, Olfr1163 rna, Traf2 rna, Bap1 rna, Aspa rna, Shisa5 rna, Acaca rna, Ddx50 rna, Olfr684 rna, Rbx1 rna, Coq6 rna, Dtnb rna, Eif4g1 rna, Morc2a rna, Opn5 rna, Anapc2 rna, Lrrc33 rna, Rabggtb rna, Pdia6 rna, Tcf3 rna, Glt8d1 rna, Wdr61 rna, Inhbb rna, Adnp2 rna, Ilf3 rna, Ubp1 rna, Ranbp3 rna, R3hdm1 rna, Mcm7 rna, Xrn2 rna, Hiat1 rna, Mcm4 rna, Pa2g4 rna, P2rx4 rna, Dand5 rna, Slc29a1 rna, Elovl1 rna, Ccna2 rna, Rbm38 rna, Dtymk rna, Appbp2 rna, ORF61 rna, Mef2d rna, Mkrn1 rna, Tkt rna, Ddx49 rna, Dgkz rna, Amy1 rna, Nat10 rna, Ankzf1 rna, Cabin1 rna, Ptp4a2 rna, Lactb2 rna, Pml rna, Imp3 rna, Polr2d rna, Bst2 rna, Emd rna, 2010204K13Rik rna, D4Wsu53e rna, Lrrc71 rna, Rcl1 rna, Arhgap23 rna, Ahcy rna, Bhlhe40 rna, Cyb5r1 rna, Bag3 rna, Ivns1abp rna, Lphn1 rna, Ak2 rna, Spcs3 rna, Tug1 rna, Nedd8 rna, B4galt1 rna, Pitpnm2 rna, 2410001C21Rik rna, Actc1 rna, Rasal1 rna, Rnf123 rna, TDPOZ1 rna, 1300001I01Rik rna, Xrcc6bp1 rna, Rer1 rna, Cyb5b rna, Pcnp rna, Stmn1 rna, Nup62 rna, Gna11 rna, Ncapd2 rna, Dpp7 rna, Vipas39 rna, Arfgap1 rna, Cd72 rna, Mll2 rna, Klhdc2 rna, Mll3 rna, Rmnd1 rna, 2810008D09Rik rna, Wdr77 rna, Slc35c2 rna, Tlk2 rna, Pdcd6 rna, Irf3 rna, Rgl2 rna, Rrnad1 rna, Clk1 rna, BC005624 rna, Zcchc17 rna, Fermt3 rna, Dync1li1 rna, Ing4 rna, Ace rna, Mettl22 rna, Tef rna, Dnaja3 rna, Pafah1b3 rna, Pdcd11 rna, Atp2a1 rna, Sall1 rna, Ctsa rna, Atg4d rna, Rbm6 rna, Slc25a12 rna, Psmb7 rna, Dctn2 rna, Ino80 rna, Chtop rna, Fbxl3 rna, Bmi1 rna, Csnk1d rna, Arl1 rna, Clcn4-2 rna, Tuba3a rna, Oxct1 rna, Trim25 rna, Tbc1d23 rna, Pnp rna, Mbtd1 rna, Trim11 rna, Akt3 rna, Kif1c rna, Prpsap1 rna, Smap2 rna, Larp1 rna, Olfr456 rna, Supt4h1 rna, Spata2 rna, Uhrf1bp1l rna, Sae1 rna). rna immunoprecipitation, B cell, spleen, PMID 23553835